Reaction: UDPglucose + Cinnamic acid <-> UDP + Cinnamoyl-beta-1-D-glucose (SABIO-RK)

Arabidopsis thaliana: indole-3-acetate beta-glucosyltransferase (EC 2.4.1.121), UGT84B1 (O22182). Source: Identification and biochemical characterization of an Arabidopsis indole-3-acetic acid glucosyltransferase (PMID 11042207).
  Cinnamic acid + UDPglucose => Cinnamoyl-beta-1-D-glucose + UDP; activated by Mg2+; recombinant; pH 7.6, 30 °C; Km(Cinnamic acid) 0.00018 ± 4e-05 M, concentration(Cinnamic acid) 0 to 0.001 M, concentration(UDPglucose) 0.005 M, concentration(Mg2+) 0.0025 M, Vmax 8.3e-05 ± 8e-06 katal g^-1
Arabidopsis thaliana: hydroxycinnamate 4-beta-glucosyltransferase (EC 2.4.1.126).
  UDPglucose + Cinnamic acid => UDP + Cinnamoyl-beta-1-D-glucose; rate law Michaelis-Menten; recombinant; pH 6, 20 °C; Vmax 4.8e-06 katal g^-1, concentration(UDPglucose) 0.01 M, concentration(unknown compound) 0.001 mg/ml, Km(Cinnamic acid) 0.00071 M, concentration(Cinnamic acid) 0 to 0.001 M
  Cinnamic acid + UDPglucose => UDP + Cinnamoyl-beta-1-D-glucose; rate law Michaelis-Menten; recombinant; pH 6, 20 °C; concentration(Cinnamic acid) 0 to 0.001 M, Km(Cinnamic acid) 0.00059 M, Vmax 1.695e-05 katal g^-1, concentration(UDPglucose) 0.01 M, concentration(unknown compound) 0.001 mg/ml
Also curated for: Arabidopsis thaliana EC 2.4.1.126 hydroxycinnamate 4-beta-glucosyltransferase (PMID 11042211).